Reaction: L-leucine (MNXM1106761) [side 1] + Na(+) (MNXM27) [side 2] + L-tryptophan (MNXM741553) [side 2] = L-leucine (MNXM1106761) [side 2] + Na(+) (MNXM27) [side 1] + L-tryptophan (MNXM741553) [side 1]
Mass and charge balanced. Transport between compartments.
Compounds:
- L-leucine (MNXM1106761; chebi:57427), C6H13NO2, charge 0, SMILES CC(C)C[C@H]([NH3+])C(=O)[O-]
- Na(+) (MNXM27; chebi:29101), Na, charge 1, SMILES [Na+]
- L-tryptophan (MNXM741553; chebi:57912), C11H12N2O2, charge 0, SMILES [NH3+][C@@H](CC1=CNC2=C1C=CC=C2)C(=O)[O-]

The same reaction in each source database:
- BiGG: Sodium [cytosol] + L-Tryptophan [cytosol] + L-Leucine [extracellular] = L-Leucine [cytosol] + Sodium [extracellular] + L-Tryptophan [extracellular]
- VMH: Sodium [extracellular] + L-leucine [cytosol] + L-tryptophan [extracellular] => Sodium [cytosol] + L-leucine [extracellular] + L-tryptophan [cytosol]

Names: Y+LAT2 Utilized transport

Source identifiers: BiGG r1755, VMH r1755
MetaNetX MNXR105682
